One subsystem of iSFV_1184, a genome-scale metabolic model of Shigella flexneri 5 str. 8401: 13 reactions and 24 genes.

1. Alanyl aminopeptidase (cys-gly), EC 3.4.11.2, 3.4.13.18, 3.4.11.23, 3.4.11.1, 3.4.13.-
   Cys Gly + H2O -> L-Cysteine + Glycine  (cytosol)
   Genes: pepD or pepN or pepA or pepB

2. Cysteine Desulfhydrase, EC 4.4.1.28, 4.4.1.8, 4.4.1.1
   L-Cysteine + H2O -> Hydrogen sulfide + Ammonium + Pyruvate  (cytosol)
   Genes: tnaA or metC

3. Cysteine synthase, EC 2.5.1.47, 2.5.1.65
   O-Acetyl-L-serine + Hydrogen sulfide -> Acetate + L-Cysteine + H+  (cytosol)
   Genes: cysK or cysM

4. D-cysteine desulfhydrase, EC 4.4.1.15
   D-Cysteine + H2O -> Hydrogen sulfide + Ammonium + Pyruvate  (cytosol)
   Genes: yedO

5. L-cysteine sulfinic acid desulfurase, EC 4.1.1.12, 4.4.1.1
   3-Sulfino-L-alanine + 2 H+ -> L-Alanine + Sulfur dioxide  (cytosol)
   Genes: SFV_2889

6. Sulfate adenyltransferase, EC 2.7.7.4
   ATP + GTP + H2O + Sulfate -> Adenosine 5'-phosphosulfate + GDP + Phosphate + Diphosphate  (cytosol)
   Genes: cysN and cysD

7. Adenylyl-sulfate kinase, EC 2.7.1.25
   Adenosine 5'-phosphosulfate + ATP -> ADP + H+ + 3'-Phosphoadenylyl sulfate  (cytosol)
   Genes: cysC

8. Phosphoadenylyl-sulfate reductase (thioredoxin), EC 1.8.4.8
   3'-Phosphoadenylyl sulfate + Reduced thioredoxin -> 2 H+ + Adenosine 3',5'-bisphosphate + Sulfite + Oxidized thioredoxin  (cytosol)
   Genes: (cysH and trxC) or (cysH and trxA)

9. 3',5'-bisphosphate nucleotidase, EC 3.1.3.7, 3.1.3.97
   H2O + Adenosine 3',5'-bisphosphate -> AMP + Phosphate  (cytosol)
   Genes: cysQ

10. Sulfite reductase (NADPH2), EC 1.8.1.2
   5 H+ + 3 NADPH + Sulfite -> 3 H2O + Hydrogen sulfide + 3 NADP+  (cytosol)
   Genes: cysI and cysJ

11. Phosphoadenylyl-sulfate reductase (glutaredoxin), EC 1.8.4.8
   Glutaredoxin (reduced) + 3'-Phosphoadenylyl sulfate -> Glutaredoxin (oxidized) + 2 H+ + Adenosine 3',5'-bisphosphate + Sulfite  (cytosol)
   Genes: (cysH and grxA) or (cysH and grxB) or (cysH and ydhD) or (cysH and grxC)

12. S-sulfo-L-cysteine sulfite lyase
   2 Reduced glutathione + S-Sulfo-L-cysteine -> L-Cysteine + Oxidized glutathione + H+ + Sulfite  (cytosol)

13. Serine O-acetyltransferase, EC 2.3.1.30
   Acetyl-CoA + L-Serine <-> O-Acetyl-L-serine + CoA  (cytosol)
   Genes: cysE

Genes: cysC, pepD, pepN, pepA, pepB, yedO, tnaA, metC, cysK, cysM, SFV_2889, cysQ, cysH, trxC, trxA, grxA, grxB, ydhD, grxC, cysI, cysJ, cysN, cysD, cysE

Subsystem: Cysteine Metabolism